Regulated entity: PDH
Type: complex
Organism: Homo sapiens
Identifier: SIGNOR-C402
Members: PDHX, PDHA1, DLD, DLAT, PDHB, PDHA2

Curated causal relations that act on it:
RIPK3 (Receptor-interacting serine/threonine-protein kinase 3) up-regulates the activity of PDH (complex) by phosphorylation.
  Evidence (PMID 29358703; in vitro): Here, we show that RIP3 activates the pyruvate dehydrogenase complex (PDC, also known as PDH), the rate-limiting enzyme linking glycolysis to aerobic respiration, by directly phosphorylating the PDC E3 subunit (PDC-E3) on T135.

PDK1 ([Pyruvate dehydrogenase (acetyl-transferring)] kinase isozyme 1, mitochondrial) down-regulates the activity of PDH (complex) by phosphorylation.
  Evidence (PMID 16517405; Homo sapiens, P493-6 cell): PDK1 is a direct HIF-1 target gene. We found that the gene encoding pyruvate dehydrogenase kinase 1 (PDK1) is a direct target of HIF-1. PDK1 phosphorylates the pyruvate dehydrogenase (PDH) E1α subunit and inactivates the PDH enzyme complex that converts pyruvate to acetyl-coenzyme A, thereby inhibiting pyruvate metabolism via the tricarboxylic acid (TCA) cycle

DLAT (Dihydrolipoyllysine-residue acetyltransferase component of pyruvate dehydrogenase complex, mitochondrial) is a component of PDH (complex).
  Evidence (PMID 20160912; Homo sapiens): The human (h) pyruvate dehydrogenase complex (hPDC) consists of multiple copies of several components: pyruvate dehydrogenase (E1), dihydrolipoamide acetyltransferase (E2), dihydrolipoamide dehydrogenase (E3), E3-binding protein (BP), and specific kinases and phosphatases. Mammalian PDC has a well organized structure with an icosahedral symmetry of the central E2/BP core to which the other component proteins bind non-covalently.

DLD (Dihydrolipoyl dehydrogenase, mitochondrial) is a component of PDH (complex).
  Evidence (PMID 20160912; Homo sapiens): The human (h) pyruvate dehydrogenase complex (hPDC) consists of multiple copies of several components: pyruvate dehydrogenase (E1), dihydrolipoamide acetyltransferase (E2), dihydrolipoamide dehydrogenase (E3), E3-binding protein (BP), and specific kinases and phosphatases. Mammalian PDC has a well organized structure with an icosahedral symmetry of the central E2/BP core to which the other component proteins bind non-covalently.

PDHA1 (Pyruvate dehydrogenase E1 component subunit alpha, somatic form, mitochondrial) is a component of PDH (complex).
  Evidence (PMID 20160912; Homo sapiens): The human (h) pyruvate dehydrogenase complex (hPDC) consists of multiple copies of several components: pyruvate dehydrogenase (E1), dihydrolipoamide acetyltransferase (E2), dihydrolipoamide dehydrogenase (E3), E3-binding protein (BP), and specific kinases and phosphatases. Mammalian PDC has a well organized structure with an icosahedral symmetry of the central E2/BP core to which the other component proteins bind non-covalently.

PDHA2 (Pyruvate dehydrogenase E1 component subunit alpha, testis-specific form, mitochondrial) is a component of PDH (complex).
  Evidence (PMID 20160912; Homo sapiens): The human (h) pyruvate dehydrogenase complex (hPDC) consists of multiple copies of several components: pyruvate dehydrogenase (E1), dihydrolipoamide acetyltransferase (E2), dihydrolipoamide dehydrogenase (E3), E3-binding protein (BP), and specific kinases and phosphatases. Mammalian PDC has a well organized structure with an icosahedral symmetry of the central E2/BP core to which the other component proteins bind non-covalently.

PDHB (Pyruvate dehydrogenase E1 component subunit beta, mitochondrial) is a component of PDH (complex).
  Evidence (PMID 20160912; Homo sapiens): The human (h) pyruvate dehydrogenase complex (hPDC) consists of multiple copies of several components: pyruvate dehydrogenase (E1), dihydrolipoamide acetyltransferase (E2), dihydrolipoamide dehydrogenase (E3), E3-binding protein (BP), and specific kinases and phosphatases. Mammalian PDC has a well organized structure with an icosahedral symmetry of the central E2/BP core to which the other component proteins bind non-covalently.

PDHX (Pyruvate dehydrogenase protein X component, mitochondrial) is a component of PDH (complex).
  Evidence (PMID 20160912; Homo sapiens): The human (h) pyruvate dehydrogenase complex (hPDC) consists of multiple copies of several components: pyruvate dehydrogenase (E1), dihydrolipoamide acetyltransferase (E2), dihydrolipoamide dehydrogenase (E3), E3-binding protein (BP), and specific kinases and phosphatases. Mammalian PDC has a well organized structure with an icosahedral symmetry of the central E2/BP core to which the other component proteins bind non-covalently.